Automatic matches of the figure's words to Homo sapiens gene names (unchecked): AKR1B10, APEX1

Caption: Schematic model of NO2-Ln signaling. Pathway 1 indicates that NO2-Ln is able to induce a defense mechanism through the induction of the chaperone network and the increase in the expression of ascorbate peroxidase enzyme. This latter may be involved in the alleviation of the oxidative stress generated by the overproduction of ROS such as H2O2. Furthermore, NO2-Ln is a NO donor being therefore implicated in the wide range of actions in which this molecule is involved (pathway 2). The electrophilic ability of this nitro-fatty acid could contribute to the signaling actions involving NO2-FAs (pathway 3) and, under nitro-oxidative stress conditions, the oxidation of Michael adducts may occur with subsequent nitroalkene release (pathway 4) and the observed antioxidant properties of these molecules. NO: nitric oxide; HSP: heat shock protein; APX: ascorbate peroxidase.
Paper: Nitro-fatty acids in plant signaling: New key mediators of nitric oxide metabolism. Capilla Mata-Pérez, et al. Redox Biol. 2017 Apr;11:554-561. PMC5241575, Fig. 1
Pathway figure: Schematic model of NO2-Ln signaling
